# two-component system, chemotaxis family, sensor kinase Cph1
KEGG ortholog K11354
Symbol: cph1
EC: 2.7.13.3

Pathways:
* Two-component system (map02020)

Functional classification:
* KEGG Orthology (KO) > Brite Hierarchies > Protein families: metabolism > Protein kinases
* KEGG Orthology (KO) > Brite Hierarchies > Protein families: signaling and cellular processes > Two-component system
* Enzymes > 2. Transferases > 2.7  Transferring phosphorus-containing groups > 2.7.13  Protein-histidine kinases > 2.7.13.3  histidine kinase
* Protein kinases > Histidine kinases > CheA family [OT]
* Two-component system > CheA family > Cph1-Rcp1 (light response)

Genes in model organisms:
* Synechocystis sp. PCC 6803: phy

Cross-references:
* COG: COG4251
* GO: 0000155 0009883

References:
* Psakis G et al. Signaling kinetics of cyanobacterial phytochrome Cph1, a light regulated histidine kinase. Biochemistry 50:6178-88 (2011) doi:10.1021/bi200612d
* Yeh KC et al. A cyanobacterial phytochrome two-component light sensory system. Science 277:1505-8 (1997) PMID:9278513
